SBML model, repository sybila/biodivine-boolean-models: Lymphoid and myeloid cell specification and transdifferentiation

Publication: PMID 28584084

Blood cells are derived from a common set of hematopoietic stem cells, which differentiate into more specific progenitors of the myeloid and lymphoid lineages, ultimately leading to differentiated cells. This developmental process is controlled by a complex regulatory network involving cytokines and their receptors, transcription factors, and chromatin remodelers. Using public data and data from our own molecular genetic experiments (quantitative PCR, Western blot, EMSA) or genome-wide assays (RNA-sequencing, ChIP-sequencing), we have assembled a comprehensive regulatory network encompassing the main transcription factors and signaling components involved in myeloid and lymphoid development. Focusing on B-cell and macrophage development, we defined a qualitative dynamical model recapitulating cytokine-induced differentiation of common progenitors, the effect of various reported gene knockdowns, and the reprogramming of pre-B cells into macrophages induced by the ectopic expression of specific transcription factors. The resulting network model can be used as a template for the integration of new hematopoietic differentiation and transdifferentiation data to foster our understanding of lymphoid/myeloid cell-fate decisions.

Compartments: extracellular; cytosol

Species
- Csf1: symbol S_20; in extracellular; fixed. Uniprot ID: P09603 Protein: Macrophage colony-stimulating factor 1 Gene: CSF1
- IL7: symbol S_25; in extracellular; fixed. Uniprot ID: P13232 Protein: Interleukin-7 Gene: IL7
- E2A_gene: symbol S_1; in cytosol; initial 0; levels 0-1. Uniprot ID: P15923 Protein: Transcription factor E2-alpha Gene: TCF3
- Flt3: symbol S_2; in cytosol; initial 0; levels 0-1. Uniprot ID: P36888 Protein: Receptor-type tyrosine-protein kinase FLT3 Gene: FLT3
- Id2: symbol S_3; in cytosol; initial 0; levels 0-1. Uniprot ID: Q02363 Protein: DNA-binding protein inhibitor ID-2 Gene: ID2
- IL7r_activated: symbol S_4; in cytosol; initial 0; levels 0-1. Uniprot ID: P16871 Protein: Interleukin-7 receptor subunit alpha Gene: IL7R Activated from of IL7R
- Cebpb: symbol S_5; in cytosol; initial 0; levels 0-1. Uniprot ID: P17676 Protein Name: CCAAT/enhancer-binding protein beta Gene: CEBPB
- Pax5_gene: symbol S_6; in cytosol; initial 0; levels 0-1. Uniprot ID: Q02548 Protein: Paired box protein Pax-5 Gene: PAX5
- Ebf1: symbol S_7; in cytosol; initial 0; levels 0-1. Uniprot ID: Q9UH73 Protein: Transcription factor COE1 Gene: EBF1
- CD19_gene: symbol S_8; in cytosol; initial 0; levels 0-1. Uniprot ID: P15391 Protein: B-lymphocyte antigen CD19 Gene: CD19
- Spi1: symbol S_9; in cytosol; initial 0; levels 0-1. Uniprot ID: P17947 Protein: Transcription factor PU.1 Gene: SPI1
- Pax5_protein_active: symbol S_10; in cytosol; initial 0; levels 0-1. Uniprot ID: Q02548 Protein: Paired box protein Pax-5 Gene: PAX5
- Mac1: symbol S_11; in cytosol; initial 0; levels 0-1. Uniprot ID: P11215 Protein: Integrin alpha-M Gene: ITGAM Activated from of the Mac1 gene
- Cd19: symbol S_12; in cytosol; initial 0; levels 0-1. Uniprot ID: P15391 Protein: B-lymphocyte antigen CD19 Gene: CD19 Refers to the activated form of the gene.
- Cebpa_gene: symbol S_13; in cytosol; initial 0; levels 0-1. Uniprot ID: P49715 Protein Name: CCAAT/enhancer-binding protein alpha Gene Name: CEBPA
- Mef2c: symbol S_14; in cytosol; initial 0; levels 0-1. Uniprot ID: Q06413 Protein: Myocyte-specific enhancer factor 2C Gene: MEF2C
- Foxo1: symbol S_15; in cytosol; initial 0; levels 0-1. Uniprot ID: Q12778 Protein: Forkhead box protein O1 Gene: FOXO1
- Ets1: symbol S_16; in cytosol; initial 0; levels 0-1. Uniprot ID: P14921 Protein: Protein C-ets-1 Gene: ETS1
- Ikzf1: symbol S_17; in cytosol; initial 0; levels 0-1. Uniprot ID: Q13422 Protein: DNA-binding protein Ikaros Gene: IKZF1
- Csf1r: symbol S_18; in cytosol; initial 0; levels 0-1. Uniprot ID: P07333 Protein: Macrophage colony-stimulating factor 1 receptor Gene: CSF1R
- Gfi1: symbol S_19; in cytosol; initial 0; levels 0-1. Uniprot ID: Q99684 Protein: Zinc finger protein Gfi-1 Gene: GFI1
- Ebf1_gene: symbol S_21; in cytosol; initial 0; levels 0-1. Uniprot ID: Q9UH73 Protein: Transcription factor COE1 Gene: EBF1
- Pax5: symbol S_22; in cytosol; initial 0; levels 0-1. Uniprot ID: Q02548 Protein: Paired box protein Pax-5 Gene: PAX5 Activated form of Pax5 gene
- Csf1r_activated: symbol S_23; in cytosol; initial 0; levels 0-1. Uniprot ID: P07333 Protein: Macrophage colony-stimulating factor 1 receptor Gene: CSF1R Activated form of CSF1R
- Spi1_2: symbol S_24; in cytosol; initial 0; levels 0-1. Uniprot ID: P17947 Protein: Transcription factor PU.1 Gene: SPI1
- Foxo1_gene: symbol S_26; in cytosol; initial 0; levels 0-1. Uniprot ID: Q12778 Protein: Forkhead box protein O1 Gene: FOXO1
- Runx1: symbol S_27; in cytosol; initial 0; levels 0-1. Uniprot ID: Q01196 Protein: Runt-related transcription factor 1 Gene: RUNX1
- E2A: symbol S_28; in cytosol; initial 0; levels 0-1. Uniprot ID: P15923 Protein: Transcription factor E2-alpha Gene: TCF3
- Mac1_gene: symbol S_29; in cytosol; initial 0; levels 0-1. Uniprot ID: P11215 Protein: Integrin alpha-M Gene: ITGAM
- Cebpa: symbol S_30; in cytosol; initial 0; levels 0-1. Uniprot ID: P49715 Protein Name: CCAAT/enhancer-binding protein alpha Gene Name: CEBPA Refers to the activated from of the gene.
- Egr1: symbol S_31; in cytosol; initial 0; levels 0-1. Uniprot ID: P18146 Protein: Early growth response protein 1 Gene: EGR1
- IL7r: symbol S_32; in cytosol; initial 0; levels 0-1. Uniprot ID: P16871 Protein: Interleukin-7 receptor subunit alpha Gene: IL7R
- E2A_protein_active: symbol S_33; in cytosol; initial 0; levels 0-1. Uniprot ID: P15923 Protein: Transcription factor E2-alpha Gene: TCF3

Logical rules
- E2A_gene: level 1 if S_17 = 1 and S_9 = 1 or S_17 = 1 and S_7 = 1 and S_10 = 1; otherwise 0
   inputs: Ikzf1 (activates), Spi1 (activates), Ebf1 (activates), Pax5_protein_active (activates)
   Ikzf1, Ebf1 and Pax5_protein_active activate E2A_gene. Ikzf1 and Spi1 activates E2A_gene.
- Flt3: level 1 if S_9 = 1 and not (S_10 = 1) and S_17 = 1; otherwise 0
   inputs: Spi1 (activates), Ikzf1 (activates), Pax5_protein_active (activates)
   Spi1 and Ikzf1 activate Flt3, unless Pax5_protein_active.
- Id2: level 1 if S_5 = 1 and not (S_7 = 1) and not (S_19 = 1) and S_9 = 1 and S_30 = 1; otherwise 0
   inputs: Spi1 (activates), Cebpa (activates), Cebpb (activates), Ebf1 (activates), Gfi1 (activates)
   Cebpb, Cebpa and Spi1 activate, unless Ebf1 and Gfi1 are active.
- IL7r_activated: level 1 if S_25 = 1 and S_32 = 1; otherwise 0
   inputs: IL7r (activates), IL7 (activates)
   IL7 and IL7r activate IL7r_activated.
- Cebpb: level 1 if S_24 = 1 and (S_30 = 1 or S_5 = 1); otherwise 0
   inputs: Cebpa (activates), Cebpb (activates), Spi1_2 (activates)
   Spi1_2 and Cebpa or Cebpb activate Cebpb.
- Pax5_gene: level 1 if S_7 = 1 and (not (S_30 = 1) or not (S_5 = 1)); otherwise 0
   inputs: Cebpa (activates), Ebf1 (activates), Cebpb (activates)
   Ebf1 activates Pax5_gene, unless Cebpa or Cebpb are active.
- Ebf1: level 1 if S_21 = 1; otherwise 0
   inputs: Ebf1_gene (activates)
   Ebf1_gene activates Ebf1.
- CD19_gene: level 1 if S_10 = 1 and not (S_30 = 1); otherwise 0
   inputs: Cebpa (activates), Pax5_protein_active (activates)
   Pax5_protein_active activates the Cd19_gene, unless Cebpa is active.
- Spi1: level 1 if S_9 = 1 and S_27 = 1 and not (S_15 = 1) and S_17 = 1 or S_9 = 1 and S_27 = 1 and (S_19 = 1 or not (S_23 = 1) and not (S_5 = 1) or not (S_30 = 1) and not (S_23 = 1)) or S_15 = 1 and S_17 = 1 and S_7 = 1 and (not (S_9 = 1) or not (S_27 = 1)); otherwise 0
   inputs: Spi1 (activates), Ikzf1 (activates), Runx1 (activates), Cebpa (activates), Ebf1 (activates), Csf1r_activated (activates), Cebpb (activates), Foxo1 (activates), Gfi1 (activates)
   Spi1 and Runx1 and (Gfi1 or not Cepbb and not Csf1r_activated or not Cebpa and not Csf1r_activated) activate Spi1. Foxo1, Ebf1 and Ikzf1 activate Spi1, unless Runx1 or Spi1 are active. Spi1, Runx1, Ikzf1 and not Foxo1 activate Spi1.
- Pax5_protein_active: level 1 if S_22 = 1 and not (S_3 = 1); otherwise 0
   inputs: Id2 (activates), Pax5 (activates)
   Pax5 activates Pax5_protein_active, unless Id2 is active.
- Mac1: level 1 if S_29 = 1; otherwise 0
   inputs: Mac1_gene (activates)
   Mac1_gene activates Mac1.
- Cd19: level 1 if S_8 = 1; otherwise 0
   inputs: CD19_gene (activates)
   CD19_gene activates Cd19.
- Cebpa_gene: level 1 if S_9 = 1 and S_27 = 1 and not (S_15 = 1); otherwise 0
   inputs: Spi1 (activates), Runx1 (activates), Foxo1 (activates)
   Spi1 and Runx1 activates Cebpa_gene, unless Foxo1 is active.
- Mef2c: level 1 if S_9 = 1 and (not (S_30 = 1) or not (S_5 = 1)); otherwise 0
   inputs: Spi1 (activates), Cebpa (activates), Cebpb (activates)
   Spi1 activates Mef2c, unless Cebpa or Cebpb are active.
- Foxo1: level 1 if S_28 = 1; otherwise 0
   inputs: E2A (activates), Cebpa (inhibits)
   E2A activates Foxo1, unless Cebpa is active.
- Ets1: level 1 if S_33 = 1; otherwise 0
   inputs: E2A_protein_active (activates)
   E2A_protein_active activates Ets1.
- Ikzf1: level 1 if S_14 = 1 or S_10 = 1; otherwise 0
   inputs: Mef2c (activates), Pax5_protein_active (activates)
   Mef2c or Pax5_protein_active activate Ikzf1.
- Csf1r: level 1 if S_9 = 1 and not (S_10 = 1); otherwise 0
   inputs: Spi1 (activates), Pax5_protein_active (activates)
   Spi1 activates Csf1r unless Pax5_protein_active.
- Gfi1: level 1 if S_10 = 1 or S_17 = 1 and not (S_31 = 1) or S_30 = 1 and not (S_31 = 1); otherwise 0
   inputs: Ikzf1 (activates), Egr1 (activates), Cebpa (activates), Pax5_protein_active (activates)
   Pax5_protein_active activates Gfi1. Ikzf1 or Cebpa activate Gfi1, unless Egr1 is active.
- Ebf1_gene: level 1 if S_33 = 1 and S_7 = 1 and S_16 = 1 and S_15 = 1 and S_10 = 1 and (not (S_30 = 1) or not (S_5 = 1)) or S_33 = 1 and S_9 = 1 and S_27 = 1 and S_16 = 1 and S_15 = 1 and S_4 = 1 and (not (S_30 = 1) or not (S_5 = 1)); otherwise 0
   inputs: Spi1 (activates), Runx1 (activates), Cebpa (activates), Ebf1 (activates), Cebpb (activates), Ets1 (activates), Foxo1 (activates), IL7r_activated (activates), E2A_protein_active (activates), Pax5_protein_active (activates)
   E2A_protein_active along iwth Ebf1, Ets1, Foxo1 and Pax5_protein_active activate Ebf1_gene, unless Cebpa or Cebpb are active.
- Pax5: level 1 if S_6 = 1; otherwise 0
   inputs: Pax5_gene (activates)
   Pax5_gene activates Pax5.
- Csf1r_activated: level 1 if S_18 = 1 and S_20 = 1; otherwise 0
   inputs: Csf1r (activates), Csf1 (activates)
   Csf1r and Csf1 activates Csf1r_activated.
- Spi1_2: level 1 if S_27 = 1 and S_9 = 1 and (not (S_19 = 1) or not (S_17 = 1) and not (S_15 = 1)) or S_27 = 1 and S_9 = 1 and S_23 = 1 and (S_30 = 1 or S_5 = 1); otherwise 0
   inputs: Spi1 (activates), Ikzf1 (activates), Runx1 (activates), Cebpa (activates), Csf1r_activated (activates), Cebpb (activates), Gfi1 (activates), Foxo1 (activates)
   Runx1, Cs1lr_activated, Spi1 and Cebpa or Cebpb activate Spi1_2. Runx1 and Spi1 activate Spi1_2, unless Gfi1 or Foxo1 and Ikzf1 are active.
- Foxo1_gene: level 1 if S_33 = 1 and (not (S_30 = 1) or not (S_5 = 1)); otherwise 0
   inputs: Cebpa (activates), Cebpb (activates), E2A_protein_active (activates)
   E2A_protein_active activates Foxo1_gene, unless Cebpa or Cebpb is active.
- Runx1: level 1 if S_9 = 1; otherwise 0
   inputs: Spi1 (activates)
   Spi1 activates Runx1.
- E2A: level 1 if S_1 = 1; otherwise 0
   inputs: E2A_gene (activates)
   E2A_gene activates E2A.
- Mac1_gene: level 1 if S_9 = 1; otherwise 0
   inputs: Spi1 (activates)
   Spi1 activates Mac1_gene.
- Cebpa: level 1 if S_30 = 1 or S_13 = 1; otherwise 0
   inputs: Cebpa (activates), Cebpa_gene (activates)
   Cebpa or Cebpa_gene activate Cebpa.
- Egr1: level 1 if S_24 = 1 or S_9 = 1 and not (S_19 = 1) or S_10 = 1; otherwise 0
   inputs: Spi1 (activates), Spi1_2 (activates), Gfi1 (activates), Pax5_protein_active (activates)
   Pax5_protein_active or Spi1_2 activate Egr1. Spi1 activates Egr1, unless Gfi1 is active.
- IL7r: level 1 if S_9 = 1 and S_14 = 1 and (not (S_30 = 1) or not (S_5 = 1)) or S_7 = 1 and S_15 = 1 and (not (S_30 = 1) or not (S_5 = 1)); otherwise 0
   inputs: Spi1 (activates), Cebpa (activates), Cebpb (activates), Ebf1 (activates), Foxo1 (activates), Mef2c (activates)
   Ebf1 and Foxo1 activate IL7r, unless Cebpa or Cebpb are active. Spi1 and Mef2c activate IL7r, unless Cebpa or Cebpb are active.
- E2A_protein_active: level 1 if S_28 = 1 and not (S_3 = 1); otherwise 0
   inputs: E2A (activates), Id2 (activates)
   E2A activates E2A_protein_active, unless Id2 is active.